Drug: Camazepam (INN)
KEGG drug D07315

[Properties]
Formula: C19H18ClN3O3
Exact mass: 371.1037
Mol weight: 371.82

[Efficacy]
Antianxiety

[Interactions]
DDI search

[Class]
Neuropsychiatric agent
DG01914  Anxiolytics, benzodiazepine derivatives

[Classification]
Anatomical Therapeutic Chemical (ATC) classification > N NERVOUS SYSTEM > N05 PSYCHOLEPTICS > N05B ANXIOLYTICS > N05BA Benzodiazepine derivatives > N05BA15 Camazepam
Drug groups > Neuropsychiatric agent > DG01914  Anxiolytics, benzodiazepine derivatives
Narcotics and psychotropics in Japan [br08308.html] > Psychotropics by Cabinet order Article 3 (78 substances)

[Comment]
Benzodiazepine derivative
ATC code: N05BA15

[Cross-references]
CAS: 36104-80-0
PubChem: 51091652
LigandBox: D07315
NIKKAJI: J19.779C
